JMT (Jasmonate O-methyltransferase, Q9AR07), Arabidopsis thaliana
============================================================

Lipid metabolism enzyme curated in SwissLipids (SLP:000001779). Curated reactions: 1.

1. 1 jasmonate + 1 S-adenosyl-L-methionine => 1 S-adenosyl-L-homocysteine + 1 methyl (-)-jasmonate (RHEA:13350)